# hsa-miR-132-3p

Organism: Homo sapiens
Source: DIANA-TarBase

Experimentally supported targets (202):
WTAP, NUFIP2, PRRC2B, RGS4, GK, KCNN3, ARID1A, ATP2B1, IDS, FNDC3B, REEP3, MSL2, UBA6, BTG2, NUMB, GEMIN5, MBNL1, SSH2, PARP6, SPTSSA, NUCKS1, TOR1AIP1, TMX1, CLIC1, ME1,
CDC37, COPB1, FASTKD2, ACP1, CPSF6, DIDO1, PRKD1, MACROD2, LIMK2, PPM1G, CUL4B, PCMTD1, ZNF268, DCP2, LCOR, HERC3, RICTOR, FEM1C, UBQLN1, CASP8AP2, XPC, CAPN2, WDR75, CAP1, EXTL2,
PAN3, MED13, DAZAP2, CRK, OBI1, CDC42SE2, ELF1, MMGT1, SF3A3, PTPRF, ZNF850, PRKX, HECTD1, PIK3R3, UBB, SP3, WNT5A, ZSWIM6, TMEM131L, SLC20A1, ARMC9, H3-3B, SLC25A24, KLF3, PHF3,
BICD1, RCBTB1, ANO6, SMG6, SLC38A1, ZBED6, ATL3, MTCL3, RB1CC1, COL12A1, UBE2D4, PSMA2, SEC24A, FKBP2, FXR1, CDC25B, IL1R1, OAS2, POLR1F, PPP2R5C, GARS1, RPH3AL, ZMYM2, MAPK1, OSBPL8,
YPEL2, ATP9A, TMEM64, SMAD2, FMN1, ENPP2, CCN2, SAT1, KDM6B, STAG2, BCL10, UBE2D3, CXCL3, UGP2, SIRT1, IKBKB, PRKDC, BCAT1, FAM167A, SGK3, MAP3K3, C22orf39, RACK1, PRKAR1A, PITHD1,
STK39, RNF19A, DKK1, GOLGA8A, NSD1, SMIM13, CD164, STAU1, GATAD2B, LHFPL2, ATM, KDM5B, C6orf89, RNF213, MYCBP, PCTP, SRGAP1, MARCKS, RRAGC, ITGAV, TRIB1, TJAP1, PTGS2, EDEM3, ZNF623,
SELENOI, MAP1B, PLEKHA8, HUWE1, SLC2A3, SEC16A, ARMCX3, IPO9, NFAT5, RPS20, VCPIP1, GSK3B, GPCPD1, PLA2G12A, NCKAP1, HYCC1, COL5A2, RAPGEF6, NDUFB10, SPIN1, DCUN1D3, SLC23A2, MEF2A, ZNF106, RNF4,
HSPH1, CALU, SYVN1, TRAM1, PGM2L1, AFAP1, IL33R, NCEH1, UBE2R2, ANKHD1-EIF4EBP3, YAP1, TNKS, ACTR1B, CCNT2, CC2D1B, DGLUCY, SEMA6D, LARP1B, CBX1, MTR, CDKN1A, CRKL, RFX5, CELSR3, CORO1C,
TAF15, ORC5
